Tmod4 (MGI:MGI:1355285)
GO-CAM causal activity model. Organism: Mus musculus.

Annotated activities:
- Tmod4 has tropomyosin binding [direct assay: PMID 20368620]
Other statements:
- Tmod4 (located in striated muscle thin filament) [direct assay: PMID 20368620]